Relations of Homo sapiens RNA5SP439 in Comparative Toxicogenomics Database, through Pathway Commons

RNA5SP439 is affected by sodium arsenite [PMID 25879800].